MNXR147118: dolichyl-phosphate phosphohydrolase

Reaction: dolichyl phosphate (MNXM1107957) + H2O (WATER) = di-trans,poly-cis-dolichol (MNXM147098) + 2 H(+) (MNXM1) + phosphate (MNXM9)
Mass and charge balanced.
EC numbers: 3.1.3.51 (dolichyl-phosphatase)

The same reaction in each source database:
- KEGG R01003 (dolichyl-phosphate phosphohydrolase): Dolichyl phosphate + H2O <=> Dolichol + Orthophosphate
